Regulatory roles of NLRP12 in inflammation and metabolic disease
NLR inflammasome pathways: key targets for pathogenesis and therapy of metabolic diseases. Jun Zhou, et al. Front Immunol. 2026 May 29;17(NA). PMC13257947, F7

Regulatory roles of NLRP12 in inflammation and metabolic disease. NLRP12 negatively regulates inflammatory responses by inhibiting both canonical and noncanonical NF-κB signaling, as well as the ERK pathway, via interactions with IRAK1 and TRAF3. It also participates in inflammasome assembly, promoting caspase-1 activation and maturation of IL-1β and IL-18, with potential crosstalk to caspase-8. NLRP12 maintains gut microbiota homeostasis, limiting intestinal dysbiosis and obesity-induced inflammation

Text mining of the figure suggests these Homo sapiens genes: TRAF3, RELB, NLRP12, MYD88, TRAF6
